Type: synthetic organic

Targets:
checkpoint kinase 1 [CHEK1] (inhibitor, inhibition, selective; pIC50 8.9; human; PMID 27167172)
checkpoint kinase 2 [CHEK2] (inhibitor, inhibition; pIC50 5.6; human; PMID 27167172)

Ligand: CCT245737